Active Dual specificity mitogen-activated protein kinase kinase 1 (Dual specificity mitogen-activated protein kinase kinase 1, MAP2K1, UniProt Q02750)

Organism: Homo sapiens
Cofactors: Phosphate
EC: 2.7.12.2

Reactions catalysed
Inactive Mitogen-activated protein kinase 1 => Active Mitogen-activated protein kinase 1

Reactions it takes part in
Inactive Dual specificity mitogen-activated protein kinase kinase 1 => Active Dual specificity mitogen-activated protein kinase kinase 1; catalysed by RAF proto-oncogene serine/threonine-protein kinase recruited by GTPase HRas
RAF proto-oncogene serine/threonine-protein kinase without zinc => Active Dual specificity mitogen-activated protein kinase kinase 1 + Dual specificity mitogen-activated protein kinase kinase 2

Regulation
RAF proto-oncogene serine/threonine-protein kinase activates (+) Active Dual specificity mitogen-activated protein kinase kinase 1
Active Dual specificity mitogen-activated protein kinase kinase 1 activates (+) Mitogen-activated protein kinase 3
Active Dual specificity mitogen-activated protein kinase kinase 1 activates (+) Mitogen-activated protein kinase
[RAF proto-oncogene serine/threonine-protein kinase:Phosphate] activates (+) [Active Dual specificity mitogen-activated protein kinase kinase 1:Phosphate]
RAF proto-oncogene serine/threonine-protein kinase without zinc activates (+) Active Dual specificity mitogen-activated protein kinase kinase 1
Active Dual specificity mitogen-activated protein kinase kinase 1 activates (+) Mitogen-activated protein kinase 3 with Phosphate
RAF proto-oncogene serine/threonine-protein kinase with Phosphate activates (+) Active Dual specificity mitogen-activated protein kinase kinase 1

Function
Dual specificity protein kinase which acts as an essential component of the MAP kinase signal transduction pathway. Binding of extracellular ligands such as growth factors, cytokines and hormones to their cell-surface receptors activates RAS and this initiates RAF1 activation. RAF1 then further activates the dual-specificity protein kinases MAP2K1/MEK1 and MAP2K2/MEK2. Both MAP2K1/MEK1 and MAP2K2/MEK2 function specifically in the MAPK/ERK cascade, and catalyze the concomitant phosphorylation of a threonine and a tyrosine residue in a Thr-Glu-Tyr sequence located in the extracellular signal-regulated kinases MAPK3/ERK1 and MAPK1/ERK2, leading to their activation and further transduction of the signal within the MAPK/ERK cascade. Depending on the cellular context, this pathway mediates diverse biological functions such as cell growth, adhesion, survival and differentiation, predominantly through the regulation of transcription, metabolism and cytoskeletal rearrangements. One target of the MAPK/ERK cascade is peroxisome proliferator-activated receptor gamma (PPARG), a nuclear receptor that promotes differentiation and apoptosis. MAP2K1/MEK1 has been shown to export PPARG from the nucleus. The MAPK/ERK cascade is also involved in the regulation of endosomal dynamics, including lysosome processing and endosome cycling through the perinuclear recycling compartment (PNRC), as well as in the fragmentation of the Golgi apparatus during mitosis.